MNXR198397: sphingoid base N-stearoyltransferase

Reaction: octadecanoyl-CoA + a sphingoid base = CoA + an N-octadecanoyl-sphingoid base
Not balanced or not checked.
Compounds:
- octadecanoyl-CoA (MNXM1104352; chebi:57394), C39H66N7O17P3S, charge -4, SMILES CCCCCCCCCCCCCCCCCC(=O)SCCNC(=O)CCNC(=O)[C@H](O)C(C)(C)COP(=O)([O-])OP(=O)([O-])OC[C@H]1O[C@@H](N2C=NC3=C2N=CN=C3N)[C@H](O)[C@@H]1OP(=O)([O-])[O-]
- a sphingoid base (MNXM1364423; metacycM:Sphingoids), C3H9NO2*, charge 1, SMILES [*][C@@H](O)[C@@H]([NH3+])CO
- CoA (MNXM727276; chebi:57287), C21H32N7O16P3S, charge -4, SMILES CC(C)(COP(=O)([O-])OP(=O)([O-])OC[C@H]1O[C@@H](N2C=NC3=C2N=CN=C3N)[C@H](O)[C@@H]1OP(=O)([O-])[O-])[C@@H](O)C(=O)NCCC(=O)NCCS
- an N-octadecanoyl-sphingoid base (MNXM743321; chebi:144711), C21H42NO3*, charge 0, SMILES [*][C@@H](O)[C@H](CO)NC(=O)CCCCCCCCCCCCCCCCC
EC numbers: 2.3.1.299 (sphingoid base N-stearoyltransferase)

The same reaction in each source database:
- MetaCyc RXN-20392: stearoyl-CoA + a sphingoid base => an N-(stearoyl)-sphingoid base + coenzyme A + H+
